Organism: Homo sapiens
Source: Surfaceome, functional category of intercellular communication
Parent category: receptor

Members (15):
1. ADCYAP1R1, CALCR, CALCRL, CRHR1, CRHR2, GHRHR, GIPR, GLP1R, GLP2R, GPR157, PTH1R, PTH2R, SCTR, VIPR1, VIPR2

Category: secretin